Organism: Arabidopsis thaliana
Source: AraCyc PMN 17

Reaction steps:
1. H2O + CTP => H+ + phosphate + CDP (EC 3.6.1.15)
   no enzyme is linked to this step in the database
2. CDP + a reduced thioredoxin => dCDP + an oxidized thioredoxin + H2O (EC 1.17.4.1)
   enzyme: ribonucleoside-diphosphate reductase, encoded by AT5G40942.1
   enzyme: CDP reductase, encoded by AT3G23580.1
3. dCDP + H2O => dCMP + phosphate + H+ (EC 3.6.1.6)
   no enzyme is linked to this step in the database
4. H+ + dCMP + H2O => ammonium + dUMP (EC 3.5.4.12)
   enzyme: dCMP deaminase, encoded by AT3G48540
5. a 5,10-methylenetetrahydrofolate + dUMP => dTMP + a 7,8-dihydrofolate (EC 2.1.1.45)
   enzyme: thymidylate synthase, encoded by AT4G34570, AT2G21550, AT2G16370
6. ATP + dTMP => ADP + dTDP (EC 2.7.4.12, 2.7.4.13, 2.7.4.9)
   enzyme: thymidylate kinase, encoded by AT5G59440; evidence: PMID 18036198. Note: The TMPK gene of Arabidopsis thaliana (initially named ZEU1) encodes a thymidylate kinase, an enzyme that synthesizes dTDP, the immediate precursor for the DNA building block dTTP. Disruption of the gene by a T-DNA insertion resulted in early seed abortion, at the zygote stage. Expression of the gene in the mutant was able to rescue the phenotype [PMID 18036198]. Transcription of the gene is activated during the G1/S-phase transition of the cell cycle. The single TMPK gene is capable of producing two proteins by alternative splicing; the longer isoform is targeted to the mitochondria, and the shorter to the cytosol [PMID 18036198]. Similar N-terminal extensions of the longer isoform are also found in TMPK ESTs of maize and of white spruce, indicating that alternative splicing of TMPK maybe common in plants.
7. ATP + dTDP => ADP + dTTP (EC 2.7.4.6)
   enzyme: dTDP kinase, encoded by AT4G09320.1
8. ATP + dCDP => ADP + dCTP (EC 2.7.4.6)
   enzyme: dCDP kinase, encoded by AT4G09320.1
   follows step 2

Genes (8): RNR2B, RNR2A, AT3G48540, THY-2, AT2G21550, THY-1, ZEU1, NDPK1

Pathway name: pyrimidine deoxyribonucleotides biosynthesis from CTP

Identifier: PWY-7210
Pathway class: Metabolic Clusters; Pyrimidine Nucleotide Salvage
Linked pathways: UDP -> superpathway of pyrimidine ribonucleotides de novo biosynthesis; CTP -> superpathway of pyrimidine ribonucleotides de novo biosynthesis; dUMP -> pyrimidine deoxyribonucleosides salvage; dTMP -> pyrimidine deoxyribonucleosides salvage
